MNXR104494: Spermidine transport via ABC system

Reaction: spermidine (MNXM124) [side 1] + H(+) (MNXM1) [side 1] + ADP (MNXM40333) [side 1] + phosphate (MNXM9) [side 1] = spermidine (MNXM124) [side 2] + ATP (MNXM3) [side 1] + H2O (WATER) [side 1]
Mass and charge balanced. Transport between compartments.
Compounds:
- spermidine (MNXM124; chebi:57834), C7H22N3, charge 3, SMILES [NH3+]CCCC[NH2+]CCC[NH3+]
- H(+) (MNXM1; mnx:PROTON), H, charge 1, SMILES [H+]
- ADP (MNXM40333; chebi:456216), C10H12N5O10P2, charge -3, SMILES NC1=NC=NC2=C1N=CN2[C@@H]1O[C@H](COP(=O)([O-])OP(=O)([O-])[O-])[C@@H](O)[C@H]1O
- phosphate (MNXM9; chebi:43474), HO4P, charge -2, SMILES [H]OP(=O)([O-])[O-]
- ATP (MNXM3; chebi:30616), C10H12N5O13P3, charge -4, SMILES NC1=NC=NC2=C1N=CN2[C@@H]1O[C@H](COP(=O)([O-])OP(=O)([O-])OP(=O)([O-])[O-])[C@@H](O)[C@H]1O
- H2O (WATER; mnx:WATER), H2O, charge 0, SMILES [H]O[H]
EC numbers: 3.6.3.31 (Transferred entry: 7.6.2.11); 7.6.2.11 (ABC-type polyamine transporter)

The same reaction in each source database:
- BiGG SPMDabc (Spermidine transport via ABC system): ADP C10H12N5O10P2 [cytosol] + H+ [cytosol] + Phosphate [cytosol] + Spermidine [cytosol] = ATP C10H12N5O13P3 [cytosol] + H2O H2O [cytosol] + Spermidine [extracellular]
- BiGG SPMDabcpp (Spermidine transport via ABC system (periplasm)): ADP C10H12N5O10P2 [cytosol] + H+ [cytosol] + Phosphate [cytosol] + Spermidine [cytosol] = ATP C10H12N5O13P3 [cytosol] + H2O H2O [cytosol] + Spermidine [periplasm]
- MetaCyc ABC-24-RXN: ATP [inside] + spermidine [outside] + H2O [inside] => ADP [inside] + phosphate [inside] + spermidine [inside] + H+ [inside]
- ModelSEED rxn05175 (spermidine transport via ABC system; ABC-24-RXN.cp; SPMDabc; Spermidine-ABC transport; spermidine/putrescine ABC transporter permease protein): H2O [inside] + ATP [inside] + Spermidine [outside] = ADP [inside] + Phosphate [inside] + H+ [inside] + Spermidine [inside]
- ModelSEED rxn09263 (ABC-24-RXN.cp; Spermidine-ABC transport; spermidine transport via ABC system; spermidine/putrescine ABC transporter permease protein): H2O [inside] + ATP [inside] + Spermidine [outside] = ADP [inside] + Phosphate [inside] + H+ [inside] + Spermidine [inside]
- ModelSEED rxn11262 (spermidine/putrescine ABC transporter permease protein; ABC-24-RXN.cp; Spermidine-ABC transport; spermidine transport via ABC system): H2O [inside] + ATP [inside] + Spermidine [outside] = ADP [inside] + Phosphate [inside] + H+ [inside] + Spermidine [inside]
- VMH SPMDabc: Water [cytosol] + ATP [cytosol] + Spermidine [extracellular] => h [cytosol] + ADP [cytosol] + hydrogenphosphate [cytosol] + Spermidine [cytosol]
- VMH SPMDabcpp: Water [cytosol] + ATP [cytosol] + Spermidine [periplasm] => h [cytosol] + ADP [cytosol] + hydrogenphosphate [cytosol] + Spermidine [cytosol]
